12-dehydrogingerdione
Mus musculus, Comparative Toxicogenomics Database, MeSH C587370

Interactions in context:
- 12-dehydrogingerdione inhibits the reaction [Lipopolysaccharides results in increased expression of IL6 protein] (PMID 23027684)
- 12-dehydrogingerdione inhibits the reaction [Lipopolysaccharides results in increased expression of NOS2 mRNA] (PMID 23027684)
- 12-dehydrogingerdione inhibits the reaction [Lipopolysaccharides results in increased expression of PTGS2 mRNA] (PMID 23027684)

Effects on cell and tissue processes:
- 12-dehydrogingerdione inhibits the reaction [Lipopolysaccharides results in increased nitric oxide biosynthetic process], in Monocytes, Cell Line, Tumor (PMID 23027684)
